# ADR1 regulon

Organism: Saccharomyces cerevisiae S288c
Source: YEASTRACT+
Targets: 1407 genes: 347 with DNA binding evidence, 1199 with expression evidence, 139 with both
Sign: positive means that the factor raises the gene's expression

EMSA (direct evidence; Grauslund 1999, PMID 10536147). Strain S288c. Condition: Medium 2% glucose. Genes bound (1):
GUT1

EMSA (direct evidence; Nginyi 2001, PMID 11170849). Strain S288c. Condition: in vitro. Genes bound (1):
SPS19

Chip-on-chip (direct evidence; Lee 2002, PMID 12399584). Strain S288c. Condition: YPD medium; mid-log phase. Genes bound (22):
CMD1, PTC6, CRD1, PPH3, VTC5, CDC1, PLP1, SSN2, ESP1, YHR138C, PEX2, TMA23, YNL324W, ZWF1, FAA1, VIK1, YPL251W, RPL36B, ULP1, VTC3, FUN26, LDS1

EMSA (direct evidence; Rottensteiner 2003, PMID 12748191). Strain S288c. Genes bound (1):
PIP2

Chip-on-chip (direct evidence; Harbison 2004, PMID 15343339). Strain S288c. Genes bound (12):
UBX3, PAA1, DAP2, LAM1, HIR3, IPA1, PER33, CHS5, MRP35, RAD17, MRI1, YDR210C-D

Chip-on-chip (direct evidence; Harbison 2004, PMID 15343339). Strain S288c. Condition: SC medium; mid-log phase. Genes bound (5):
TVP23, RCY1, PRP21, FLO1, YDR210C-D

ChIP (direct evidence; Tachibana 2007, PMID 17974563). Strain S288c. Condition: 0,05% glucose 6h. Genes bound (8):
ADY2, ATO3, ICL1, JEN1, FBP1, MLS1, MDH2, PUT4

RT-PCR - wt vs mutant promoter sequence (direct evidence; Tachibana 2007, PMID 17974563). Strain S288c. Condition: 0,05% glucose 4h. Genes positively regulated (2):
ADH2, ACS1

ChIP (direct evidence; Karpichev 2008, PMID 18285336). Strain S288c. Condition: Exponential phase cells cultivated in YP growth medium containing 2% glycerol as carbon source. Genes bound (1):
PEX11

EMSA (direct evidence; Simon 1991, PMID 1899286). Strain S288c. Condition: YPD medium; mid-log phase. Genes bound (1):
CTA1

ChIP (direct evidence; Ratnakumar 2010, PMID 20139423). Strain S288c. Condition: Glucose derepression; Exponential-phase Dpip2 cells cultivated for 1 h in synthetic growth medium containing 0.1% oleate + 3% glycerol. Genes bound (2):
ADY2, JEN1

ChIP (direct evidence; Young 2012, PMID 22761425). Strain S288c. Condition: YP + 0,05% glucose. Genes bound (3):
POX1, ADH2, ACS1

ChIP (direct evidence; Wan 2013, PMID 23088601). Strain S288c. Condition: induction in oleate (1-6 h). Genes bound (2):
POT1, PIP2

ChIP (direct evidence; Braun 2013, PMID 23207903). Strain S288c. Condition: YP medium + 0.005% glucose. Genes bound (3):
POX1, ADH2, ACS1

ChIP (direct evidence; Braun 2013, PMID 23207903). Strain S288c. Condition: SD medium. Genes bound (2):
GAL7, GAL1

ChIP (direct evidence; Manzanares-Estreder 2017, PMID 28321934). Strain BY4741. Condition: YPD medium + 0.4NaCl 30min. Genes bound (4):
POX1, PXA2, ECI1, FAA1

ChIP (direct evidence; PMID 37099808). Strain 288c. Condition: YNB medium. Genes bound (2):
PUT4, TAT1

Chip-on-chip (direct evidence; Harbison 2004, PMID 15343339). Strain S288c. Condition: YPD medium; mid-log phase. Genes bound (35):
TDP1, YBR226C, MCX1, SLX1, RIB5, POP4, LRG1, DHH1, STE7, HEM25, CYK3, BRE1, AHK1, ERP3, CDC7, GLC7, YFH7, DUG1, MRX20, ESP1, TEL2, ATG32, PET130, OSI1, ATP7,
PUT3, YLR365W, YLR366W, MIC27, VPS27, NOB1, SGT1, PPT2, PXA1, FUN26

ChIP (direct evidence; Tachibana 2005, PMID 15743812). Strain S288c. Condition: Growth in glucose derepression conditions (0.05% glucose). Genes bound (180):
OM14, ADY2, FMP45, YDL221W, GDH2, PRR2, INH1, DLD1, PAR32, MRK1, YDR010C, SNQ2, SED1, YDR095C, GIS1, ALT2, CCW22, SEC7, CTA1, HXT7, HXT6, ATO3, EFT2, SNA2, YDR535C,
STL1, PRB1, HHY1, UTR5, HYP2, GLC3, FAA2, YER119C-A, YER121W, UBP5, PEA2, SPI1, TOG1, PUG1, MDJ1, YFL015C, HSP12, HXK1, SUT1, YGL081W, SDS23, OLE1, MTL1, YGR050C, YGR067C,
YGR069W, SPG1, YAP1802, MPC3, LSC2, GUT1, HXT5, DMA1, COX23, YAP1801, MPC2, POT1, BNR1, GUT2, RGI2, VHR1, RPR2, YIR016W, TES1, IME1, SFC1, BAT2, JEN1, FAT3, HAP4,
YKL097C, CWP2, MSN4, FOX2, YKR040C, YKR041W, UTH1, YKR075C, PTR2, PCK1, UBI4, YLL037W, PDR8, BOP2, ATG39, MRPL15, TMA10, NMA1, DIC1, ORM2, FBP1, YLR416C, VPS36, DIF1, CAR2,
MSC1, RSC9, CYB2, RRN11, CAT2, HXT2, SPO20, AAC1, SPG4, GID8, GAT2, NDE1, YMR193C-A, YMR194C-A, ICY1, COA6, FAA4, HOR7, UBP15, ZWF1, YNL194C, YNL193W, RPS3, DCP2, MLS1,
RAS2, POR1, IDH1, NCE103, CIT1, ATO2, ACC1, TIM23, MDH2, TRM13, ZEO1, ADH1, YOL085C, PHM7, YOR082C, LPX1, GAC1, FSF1, TPO4, MOD5, FAA1, YOR342C, PUT4, ALD4, GDH1,
YOR376W, DIP5, USV1, YIG1, CSM4, GIP3, ISU1, YPL062W, ALD6, IRC15, SWI1, LSP1, ULA1, CIT3, ICL2, HAA1, TIF6, IRC16, NCE102, SUE1, GPH1, FLC2, YAT1, ACH1, REG2,
TIP1, BAP2, UBX6, GIP2, YNL054W-A

Chip-on-chip (direct evidence; Workman 2006, PMID 16709784). Strain S288c. Genes bound (95):
TPS1, ARA1, SDS24, YBR242W, HSP30, CDC13, UGA3, COP1, TMA17, TSR1, YDL038C, GPM2, GRX6, UBC5, FMP16, TRM1, HSP42, HSP78, IPK1, ATO3, EMI2, RIP1, GLC3, PHM8, RGI1,
NSA2, MAG1, IGD1, HXK1, CDC20, OLE1, PNC1, STF2, YGR035C, BUD9, PPT1, ATF2, SDA1, SOL4, PXR1, AIM17, ARG4, YHI9, RTC3, PAL2, CSS1, OM45, PFK26, RNR3, FAA3,
PHO90, YJL163C, AIM23, PIR1, SRX1, UGP1, MTD1, GID11, TFS1, YLR252W, GSY2, DCS1, ECM38, PEX30, TMA10, ATG33, TSL1, HMG1, SUR7, ERG5, PGM2, ALD3, YMR196W, HOR7, BXI1,
ZWF1, TCB2, NIS1, NOP2, YNR064C, HPF1, TRM11, NOC2, RCN2, RRS1, RPA190, VIK1, ATG41, RNY1, RPA135, GPH1, ECM1, YBL070C, MRX18, IKS1

lacZ - wt vs TF overexpression (indirect evidence; Ramil 2000, PMID 10972830). Strain S288c. Condition: Minimal medium; mid-log phase. Genes positively regulated (1):
CYB2

Northern blot - wt vs TF mutant (indirect evidence; Gurvitz 2000, PMID 11170837). Strain S288c. Condition: growth in YP with 0,2% oleic acid and 0.02% Tween 80. Genes positively regulated (2):
CTA1, POT1

lacZ - wt vs TF mutant (indirect evidence; Gurvitz 2000, PMID 11170837). Strain S288c. Condition: growth in YP with 0,2% oleic acid and 0.02% Tween 80. Genes positively regulated (1):
SPS19

Northern blot - wt vs TF mutant (indirect evidence; Gurvitz 2001, PMID 11431484). Strain S288c. Condition: oleic acid-containing medium. Genes positively regulated (2):
POX1, PEX11

lacZ - wt vs TF mutant (indirect evidence; Walther 2001, PMID 11495982). Strain S288c. Condition: Derepression conditions - yeast transformants were grown in selective medium under derepressing conditions (0·2% glucose+2% ethanol). Genes positively regulated (1):
ADH2

Microarray analysis - WT vs TF Deletion (indirect evidence; Young 2003, PMID 12676948). Strain TYY203. Condition: Yeast cultures were grown in synthetic (SM) or rich (YP) medium to OD 600 of 1.0. Genes positively regulated (19):
ADY2, CTA1, ATO3, DMC1, POX1, SPG1, GUT1, POT1, RGI2, FOX2, YNL195C, IDP3, FDH1, CIT3, ICL2, YPR150W, SUE1, ACS1, YPL276W

lacZ - wt vs TF mutant (indirect evidence; Tachibana 2005, PMID 15743812). Strain S288c. Condition: Growth in glucose derepression conditions (0.05% glucose). Genes positively regulated (2):
ADH2, ACS1

Northern blot - wt vs TF overexpression (indirect evidence; Taylor 2005, PMID 16339724). Strain S288c. Condition: Derepressing conditions - cells cultured in YP-3% ethanol + 1% glucose. Genes positively regulated (1):
ATS1

RT-PCR - wt vs TF mutant (indirect evidence; Biddick 2008, PMID 18197247). Strain S288c. Condition: Glucose starvation; Exponential cells cultivated in SM with 0.05% glucose. Genes positively regulated (14):
ADY2, CTA1, ATO3, POX1, SPG1, POT1, JEN1, FOX2, FBP1, CYB2, ADH2, SPS19, FDH1, ACS1

RT-PCR - wt vs TF mutant (indirect evidence; Biddick 2008, PMID 18197247). Strain S288c. Condition: Glucose starvation; Exponential cells cultivated in SM with 0.05% glucose. Genes negatively regulated (2):
MLS1, MDH2

RT-PCR - wt vs TF mutant (indirect evidence; Biddick 2008, PMID 18197247). Strain S288c. Condition: Glucose starvation in the Dcat8 mutant; Exponential Dcat8 cells cultivated in SM with 0.05% glucose. Genes positively regulated (1):
ALD4

RT-PCR - wt vs TF mutant (indirect evidence; Karpichev 2008, PMID 18285336). Strain S288c. Condition: Exponential phase cells cultivated in YP growth medium containing 2% glycerol as carbon source. Genes positively regulated (9):
PGK1, CTA1, POX1, POT1, QDR1, ECI1, CRC1, PIP2, PXA1

RT-PCR - wt vs TF mutant (indirect evidence; Karpichev 2008, PMID 18285336). Strain S288c. Condition: Exponential phase cells cultivated in YP growth medium containing 2% glycerol as carbon source. Genes negatively regulated (5):
PEX5, IZH1, IZH4, IZH2, SER1

Northern blot - wt vs TF mutant (indirect evidence; Hlynialuk 2008, PMID 18667581). Strain S288c. Condition: YD (rich medium) glycerol as carbon source. Genes positively regulated (1):
USV1

CAT - wt vs TF mutant (indirect evidence; Simon 1991, PMID 1899286). Strain S288c. Condition: YPD medium; mid-log phase. Genes positively regulated (1):
PEX1

lacZ - wt vs TF mutant (indirect evidence; Gurvitz 2009, PMID 19583790). Strain S288c. Condition: Glycerol. Genes positively regulated (2):
CTA1, ETR1

RT-PCR - wt vs TF mutant (indirect evidence; Ratnakumar 2010, PMID 20139423). Strain S288c. Condition: Glucose repression; Exponential-phase cells cultivated in synthetic growth medium containing 5% glucose as carbon source. Genes positively regulated (7):
CTA1, FAA2, POX1, POT1, FOX2, ADH2, SPS19

Microarray analysis - WT vs TF Deletion (indirect evidence; Reimand 2010, PMID 20385592). Strain BY4741; S288C; R1158. Condition: Standard YPD conditions Dataset ewxtracted from The Longhorn Array Database (LAD). Transcription factor gene deletion. Genes negatively regulated (27):
AGP2, AGP1, BUD3, PHM6, ATP5, YGL188C, COX4, QCR9, QCR10, SPL2, ARO9, ARC15, TIR3, YJL206C, CYC1, YKL177W, SDH1, ASP3-3, COX8, YKU80, COX7, MRPL17, YCK2, YNR066C, YOL107W,
MSF1, NET1

lacZ - wt vs TF mutant (indirect evidence; Wawrzycka 2010, PMID 20846144). Strain S288c. Condition: SD medium +CdCl2. Genes negatively regulated (1):
VMR1

Northern blot - wt vs TF mutant (indirect evidence; Abate 2012, PMID 22306658). Strain S288c. Condition: YPD medium - glucose derepression (0,05%). Genes positively regulated (1):
ADY2

RT-PCR - wt vs TF mutant (indirect evidence; Watanabe 2013, PMID 24200791). Strain S288c. Condition: Grown in YPD medium for 7 days. Genes positively regulated (1):
ADH2

RT-PCR - wt vs TF mutant (indirect evidence; Parua 2014, PMID 25355315). Strain S288c. Condition: YP medium + 0.05% glucose. Genes positively regulated (2):
ADH2, MLS1

RT-PCR - wt vs TF mutant (indirect evidence; Manzanares-Estreder 2017, PMID 28321934). Strain BY4741. Condition: YPD medium + 0.4NaCl 30min. Genes positively regulated (5):
POX1, PXA2, ECI1, FAA1, PXA1

RT-PCR - wt vs TF mutant (indirect evidence; Wierman 2017, PMID 28373292). Strain BY4741. Condition: SC medium -18h. Genes positively regulated (2):
ACS1, ACH1

RT-PCR - wt vs TF mutant (indirect evidence; Wierman 2017, PMID 28373292). Strain BY4741. Condition: SC medium with 0.5% glucose -18h. Genes positively regulated (2):
ACS1, ACH1

lacZ - wt vs TF mutant (indirect evidence; Simpson-Lavy 2019, PMID 31019232). Strain S288c. Condition: 2% ethanol (3H). Genes positively regulated (1):
ADH2

RT-PCR - wt vs. TF mutant (indirect evidence; Dzanaeva 2021, PMID 34170419). Strain CMB.GS011. Condition: YNB medium supplemented with 40 g/L xylose, 30.C, 100 rpm, for 36h. Genes negatively regulated (1):
FBP1

Beta-gal - wt vs TF mutant (indirect evidence; PMID 36674878). Strain W303. Condition: SC ethanol medium. Genes positively regulated (1):
ADH2

Beta-gal - wt vs TF mutant (indirect evidence; PMID 36674878). Strain W303. Condition: SC ethanol medium + BPS (iron deprivation). Genes positively regulated (1):
ADH2

RT-PCR - wt vs TF GOF mutant (indirect evidence; PMID 36674878). Strain W303. Condition: SC ethanol medium. Genes positively regulated (1):
ADH2

RT-PCR - wt vs TF GOF mutant (indirect evidence; PMID 36674878). Strain W303. Condition: SC ethanol medium + BPS (iron deprivation). Genes positively regulated (1):
ADH2

Beta-gal - wt vs TF mutant (indirect evidence; PMID 39336719). Strain BY4741. Condition: YNB Raffinose medium. Genes positively regulated (1):
LPX1

Beta-gal - wt vs TF mutant (indirect evidence; PMID 40816512). Strain BY4743. Condition: YPD medium + 0.2M CaCl2 (calcium stress). Genes positively regulated (1):
CMK2

Northern blot - wt vs TF overexpression (indirect evidence; Simon 1995, PMID 7500953). Strain S288c. Condition: growth to mid log phase in YP medium (glucose repression conditions). Genes positively regulated (2):
CTA1, PEX1

Northern blot - wt vs TF overexpression (indirect evidence; Simon 1995, PMID 7500953). Strain S288c. Condition: growth in non-fermentable carbon source: YP oleic acid. Genes positively regulated (2):
POT1, FOX2

Enzyme activity - wt vs TF mutant (indirect evidence; Ciriacy 1976, PMID 781520). Strain S288c. Condition: growth on a 10% glucose-YEP-medium for 36h. Genes positively regulated (1):
ADH2

Luciferase - wt vs TF mutant (indirect evidence; Navarro 1994, PMID 7914081). Strain S288c. Condition: stationary growing cells in high glucose medium with oleate (YPD+O medium). Genes positively regulated (1):
POT1

Northern blot - wt vs TF mutant (indirect evidence; Pavlik 1993, PMID 8358828). Strain S288c. Condition: growth in YP-Ethanol medium. Genes positively regulated (1):
GUT1

lacZ - wt vs TF mutant (indirect evidence; Kratzer 1997, PMID 9427394). Strain S288c. Condition: SCD 0,2% glucose. Genes positively regulated (1):
ACS1

Microarray analysis - wt vs TF overexpression (indirect evidence; Chua 2006, PMID 16880382). Condition: Cells grown in selective medium supplemented with 2% raffinose before induction with 2% galactose for 3 h. Genes positively regulated (199):
YAL064W-B, VPS15, TKL2, MEC1, SSE2, NPL4, SDS24, PCS60, REI1, SUL1, ADY2, GUD1, HBT1, MRX19, DLD1, CPP3, SED1, GIS1, SAN1, SCC2, UPC2, ADR1, SPR28, CTA1, CIA1,
MCM21, HXT6, HXT3, NKP1, PPN1, STL1, SDD1, YEF1, UTR5, YER039C-A, ALD5, LDM1, SSA4, YER138W-A, SPI1, DMC1, DDI3, ZNF1, MDJ1, HSP12, AUA1, MSH4, ZIP2, EDC1, CLG1,
POX1, HOS2, ATG1, SLD3, DBP3, PYC1, LEU1, GSC2, NQM1, YGR067C, DBF2, YGR130C, BTN2, BUB1, TDH3, SPG1, BRF1, ENO1, GUT1, NEM1, TRA1, UBA4, ARO9, ENO2, FMO1,
YHR214W, CSS1, GUT2, OM45, RGI2, RPR2, CPS1, ALB1, YJL107C, MHO1, TDH2, ANB1, BFA1, YJR084W, NMD5, JEN1, FAT3, PIR3, APE1, FBA1, CSE4, FOX2, SPO14, GPT2, YKR075C,
HSP104, RAD5, PDC1, XDJ1, APC9, PDC5, PCD1, IDP2, CCC1, ECI1, ATG39, CTF3, FMP27, YML131W, MSC1, NTE1, CYB2, CAT2, ERG6, MVP1, HXT2, PEX9, YMR090W, YPK2, SPG4,
LDO45, HSC82, RRP5, MLO1, ADH2, UBP15, TGL3, PRM1, ALP1, LAP3, SLZ1, UBP10, NCE103, SPO1, IDP3, CPR8, BIO5, FRE4, HXT17, HPF1, MSB4, ADH1, DDR2, PET127, STI1,
LPX1, CRC1, PNS1, DCI1, WTM2, YOR302W, CPA1, KRE5, PUT4, NUD1, ALD4, AMF1, FDH1, HSP33, DIP5, HSP82, YIG1, MF(ALPHA)1, MLH3, ISU1, SSE1, CTF19, LSP1, CIT3, PDH1,
ICL2, REC8, NCE102, SUE1, AOS1, ACS1, CDC19, LTE1, SWH1, UBP13, PIN4, FLR1, QDR3, ZTA1, YRO2, TIP1, ECM8, SPT7, PRY3, LOH1, YLL017W, YPL276W, YLR035C-A, GIP2

Microarray analysis - wt vs TF overexpression (indirect evidence; Chua 2006, PMID 16880382). Condition: Cells grown in selective medium supplemented with 2% raffinose before induction with 2% galactose for 3 h. Genes negatively regulated (86):
CTP1, TIM22, CDC36, DAD1, ILT1, SAC6, MTQ2, TRM82, YDR249C, MSW1, DYN2, APT2, MFA1, YEL073C, URA3, CHO1, STE2, SAP4, AGA2, YGR035C, ASK10, PET54, YGR226C, DFP4, SPO11,
TIM10, NOP10, RPL42B, SUC2, COX5B, FMC1, EST3, DCG1, RPL39, ASG7, PET191, CYC1, STE18, RPL43B, RSM26, PGU1, COS5, MRPL31, HOT13, MDM35, COX17, PAM18, TEN1, RPS31, RPS30A,
EST2, CIS1, PRP39, YET2, CUS1, ATP11, ATX1, SSU72, MGS1, IPI3, IBD2, MFA2, AAH1, DBP2, GCD10, PFK27, ATP19, ARG1, YOL014W, TOM6, PTC5, CDC31, YOR268C, SFG1, EEB1,
TOM5, GCV3, CCR4, MDM10, NUP60, TOD6, ERD2, YBL029W, ACH1, ARG3, IRC18

Microarray analysis - wt vs TF mutant (indirect evidence; Smith 2007, PMID 17551510). Strain BY4742 or BY4739. Condition: 5-h induction in oleate. Genes positively regulated (114):
YBR116C, TKL2, IFA38, BEM1, PCS60, YCL042W, ADY2, ATG15, HBT1, ENT1, PPH21, MDH3, YDR114C, ADR1, SPR28, CTA1, YAP6, YDR262W, DPL1, ARO10, ATO3, NPL3, PMP2, FAA2, YFL067W,
YFL066C, AQY3, PHO4, POX1, TDA10, GND2, NAM8, ARO9, YHR140W, YHR214W-A, CSS1, POT1, GUT2, YIL060W, RGI2, LYS1, REE1, ELO1, CPS1, TES1, NMD5, PXA2, FAT3, PIR3, APE2,
FOX2, YLL067C, ASP3-1, YLR161W, MAS1, CPR6, ECI1, CAR2, MSC1, YML089C, FPR3, RSE1, YMR103C, YPK2, GCV2, MRPL44, ADH2, TGL3, ERR3, ALP1, YTP1, YNL205C, SPS19, YNL194C, CPT1,
IDP3, LYS9, HPF1, PEX11, DDR2, STI1, LPX1, LSC1, DCI1, TPO4, PIP2, ALD4, ERR1, DIP5, YPL216W, YIG1, CSM4, PXA1, SSU1, ARL3, PMA2, CIT3, PDH1, ANT1, NCE102,
URN1, Q0010, AI5_ALPHA, YAR068W, YBL111C, YBL109W, ECM13, GIP1, ZTA1, YRO2, TIP1, UBX6, YEL076C, YEL076C-A

Microarray analysis - wt vs TF mutant (indirect evidence; Smith 2007, PMID 17551510). Strain BY4742 or BY4739. Condition: 5-h induction in oleate. Genes negatively regulated (60):
KRR1, SPB1, PWP2, RRP8, ARX1, GIC2, BCP1, HPT1, UTP6, RAI1, VRG4, YGR079W, PPT1, ENP2, SDA1, MUP3, FSH1, CIC1, SSF1, PCL5, NMD3, IMD2, URA1, MMO1, DBP7,
SOF1, RLP24, UTP13, YEF3, YLR252W, PDR8, IMD3, SML1, IMD4, PAH1, ICY1, RSN1, IPI3, AAH1, NAF1, TRM112, TRM11, TOS7, HMS1, LEU9, GAC1, DGA1, RPA43, ALD6, NOP4,
RPA135, TOM5, ECM1, CLN3, YAR075W, PRS4, GPI18, RCR1, FUR4, YJL043W

Microarray analysis - WT vs TF Deletion (indirect evidence; Reimand 2010, PMID 20385592). Strain BY4741; S288C; R1158. Condition: Standard YPD conditions Dataset ewxtracted from The Longhorn Array Database (LAD). Transcription factor gene deletion. Genes positively regulated (67):
PAU8, OPY1, APM3, YCR050C, BMH2, APA2, PRB1, SMB1, YER152C, OXA1, YFR056C, IRC7, TAF6, YGL039W, YGR137W, RTS3, PAU12, YCK1, YHR145C, PRM5, PAU1, YJL152W, MRX12, BAT2, PRS1,
OAC1, YKL030W, MET14, ICT1, YLR101C, TIS11, NMA1, YLR349W, MRPL4, PAU4, ALO1, LAF1, HFD1, GYL1, DSK2, TDA1, FET4, PDR17, PAU6, ENB1, MCH4, WSC3, GPD2, WHI2, UFE1,
NPT1, WTM2, MKK1, FSF1, FRT1, MSC6, ATF1, PRM4, GLR1, GCR1, RGL1, SWI1, ATG13, SWD1, PIN4, YBR012C, TIP1

RNA-seq analysis - WT vs TF Deletion (indirect evidence; PMID 37643155). Strain MEP. Condition: YPD,log: Cells were grown in YP + 2% glucose (YPD) at 30°C, 200 rpm and harvested at log phase as a young control. Genes positively regulated (322):
FES1, YMC2, GRS1, MAK5, SUP45, RPB5, RPS6B, RPS9B, RPL21A, PYC2, SLM6, SPB1, SRO9, NHP2, TRM8, RPL35A, SFA1, SAS10, RPC53, NOP14, UBP1, RPS16B, RPL31A, SYO1, TSR1,
USO1, LHP1, DBP10, YRB1, SES1, KRS1, MAK21, RPS13, RRP8, RRP1, ARX1, HOM2, SUP35, HMO1, ATC1, RVB1, GCD6, ADR1, YDR222W, SEC26, MNN10, BFR2, UTP4, YDR341C, YDR344C,
SPC110, SXM1, TIF35, RPS17B, RPS18A, SPP41, VPS72, PUF6, RBA50, POL5, AFG1, VMA8, HYP2, NOP16, NUG1, TMA20, PHM8, CAJ1, TPA1, ALD5, RPS24A, UTP7, MET6, NSA2, LSM5,
SMC1, LOC1, RPL2A, HXK2, RPS2, DBP3, RPL24A, CGR1, RPS25A, RPL26B, GCD2, RPL11B, VAS1, NOP7, SPT6, RPS23A, UTP8, ENP2, RPL24B, NSR1, HGH1, SDA1, MES1, EFG1, YHL026C,
PRS3, RPL14B, RPL27A, ARG4, YHR020W, CIC1, RRP3, SSF1, IPI1, TRA1, FUR1, RPL42B, MPC2, SOL3, GND1, UTP9, RIX1, MLP2, TPM2, RRT14, HPM1, DPH1, UTP25, THS1, YRB2,
TED1, HIS6, FAF1, RPL2B, SQT1, LAA1, ACO2, RPS22A, RPA34, URA2, MTC1, ALB1, UTP10, SAP185, RPC17, TMA22, CCT5, EMC2, CPA2, HOM6, URA1, YKT6, EBP2, ELF1, SRP102,
LTV1, OAC1, RAD27, RRP14, DHR2, TMA19, TCD2, MAK11, MRT4, DBP7, GCN3, UTP30, JLP1, RIX7, SSA2, DRS1, NOC3, CMS1, RLP24, FCF2, FYV7, BUD20, REA1, ZRT2, PWP1,
NOP56, RSA3, UTP13, IFH1, YEF3, DBP9, YLR287C, MET17, IMH1, RPS25B, UTP21, URA4, VPS9, UTP14, RPS1B, IMD4, RRN11, CAT2, RPS17A, BUD22, ERB1, ARG7, ILV2, ECM16, RPS16A,
HSC82, RPL36A, RRP5, RNT1, YHM2, TRM732, TIF11, KRI1, FOL1, GIS2, RPA49, JJJ1, RIO2, IPI3, RPS3, NOP13, RIA1, RPL42A, NOP15, TOP2, RPL16B, YDJ1, GCD10, NOP2, YNL040W,
YNL034W, RCM1, RLP7, RPC34, MPP6, LYS9, ESF2, NOP8, RIB4, CDC33, RPL25, MDH2, WRS1, REX4, BRX1, ARG1, NOP12, ETT1, RIO1, LEO1, EFT1, GLN4, NOC2, TMA16, SEC63,
YTM1, YOR283W, RRP36, RPS10A, RRS1, ALA1, RPA190, GDH1, DIM1, SUI3, BMS1, CDC60, NOP53, SSE1, GLR1, RPS6A, NOP4, RRP12, HTS1, TKL1, TEF1, RPL11A, MRD1, RPS23B, TIF3,
JIP5, COX1, AI2, AI3, AI4, AI5_ALPHA, AI5_BETA, OLI1, VAR1, SCEI, FUN12, MAK16, RPL32, ILS1, FUI1, PRE7, ERD2, URA7, YBL028C, RPL19B, UTP20, OLA1, MIS1, RPL19A, HCA4,
YAR009C, YDR316W-B, YDR365W-B, YDR365W-A, YER160C, YGR161C-D, YGR038C-B, YJR027W, YLR227W-B, YML039W, YNL284C-B, MIP6, YOR142W-B, YPR158C-D, YPR158W-A, 21S_RRNa, YBR012W-B, YDR210C-D, YDR261C-D, YJR029W, YNL054W-B, YPR158W-B

RNA-seq analysis - WT vs TF Deletion (indirect evidence; PMID 37643155). Strain MEP. Condition: YPD,log: Cells were grown in YP + 2% glucose (YPD) at 30°C, 200 rpm and harvested at log phase as a young control. Genes negatively regulated (205):
TPS1, AGP2, ATG42, MRPS9, EHT1, YPC1, FTH1, NGR1, GLK1, ATG22, WHI4, RPL41A, STF1, TMA17, RTK1, GPD1, RSM10, TPS2, SED1, MRPL1, KIN1, STB3, SDH4, YDR215C, MRPL7,
CCC2, BCS1, MRP20, PDR15, CYM1, PPZ2, MRPL28, PHO8, MZM1, EMI2, SIT1, CYC7, RIP1, URA3, GTT3, GLC3, TIR1, CHO1, ZRG8, PET117, COX15, LAM5, CMK1, IGD1, HXK1,
MTO1, RSM23, HSF1, MNP1, STF2, MSP1, YGR035C, CAX4, SCM4, ROM1, QCR9, XKS1, PCT1, TOS2, YHB1, KEL2, SCW4, YOR1, WSC4, MRP4, QCR10, YSC84, GIC1, COX23, CSS1,
COA1, GUT2, QDR2, COX5B, PFK26, RSM25, MAM33, TIR3, OPT1, GSH1, BBC1, SPC1, SSC1, MIR1, JSN1, IBA57, DAN4, MIA40, MRPL38, SDH1, CWP2, CYT2, MSN4, MDM35, UGP1,
TUL1, MRPL13, PRY2, UTH1, GLG1, PAM17, MRPL20, FLO10, YLL053C, AQY2, SDH2, TPO1, POM33, COX17, MEF1, LAM6, CKI1, TIS11, GID11, MSS51, QRI5, COA4, GSY2, DCS1, CIS1,
MRPL4, YRF1-4, MSC1, RPM2, CMP2, YML6, SEG1, PGM2, MYO5, YMR122C, YMR196W, MGL2, GAD1, YMR253C, PET111, TPS3, PPA2, ATP11, STB1, TOS6, SLA2, NNR1, MRPL19, MDG1, INN1,
NAM9, YNL134C, SWS2, MSK1, LAT1, LAP2, PET494, MDY2, DUF1, AHC1, TOM6, RSB1, VHS3, CYT1, AZF1, ATG40, PDR5, DCS2, GSP2, TUF1, HER1, YOR314W, PYK2, MSC6, FRE5,
PHR1, MSD1, UBP16, RGL1, CAM1, LSP1, SCD6, TOM5, SEC23, QCR2, GDH3, BDH2, FRT2, PRX1, EDE1, COR1, PET9, PDR3, TCM62, HSP26, IML2, PRY1, PRY3, MPM1, MRPL8,
MHP1, YGR109W-B, MIN7, CMI8, RUF5-1

RNA-seq analysis - WT vs TF Deletion (indirect evidence; PMID 37643155). Strain MEP. Condition: YPD,48h: Cells were grown in YP + 2% glucose (YPD) at 30°C, 200 rpm and mother cells were harvested 48h after estradiol addition (added at 2h post-inoculation). Genes positively regulated (185):
PYC2, OM14, MIC10, GRX1, AGP1, NHP2, INH1, SAS10, TMA17, IDP1, STP4, PUS9, ATP16, MRH1, ARO3, PST1, KGD2, SDH4, ADR1, HTB1, MTH1, SUR2, ATP5, TIM11, HXT7,
CNL1, ESF1, ATP17, QCR7, HSP31, AFG1, RIP1, SEC3, GPP2, ALD5, AGX1, HSP12, AIP5, QCR6, KGD4, HXK2, COX13, COX4, GPG1, OLE1, UPF3, CLB1, MEP1, TPO2, CBP4,
QCR9, MPC3, LSC2, MGA1, QCR10, SOD2, DOG1, COX6, CUP1-2, HXT4, MLP2, OM45, KGD1, NRE1, QCR8, SNA3, URA2, MTC1, MDV1, BNA1, CYC1, MIR1, BNA2, SFC1, YJR115W,
ATP2, URA1, EBP2, PIR3, MCR1, SDH1, SDH3, HAP4, MSN4, BLI1, SFK1, MAE1, TFA1, ATP7, RQT4, GAP1, YKR075C, PCK1, SDH2, COX12, FCF2, APS1, IDP2, YLR257W, ATP14,
YLR297W, IMH1, ORM2, FBP1, COX8, URA4, NDI1, YML119W, RPM2, ATP18, BUD22, EIS1, MCM1, ECM16, NDE1, DDR48, ICY1, YHM2, HOR7, COX7, TIF11, TDA1, FYV6, MIC27, AQR1,
COX5A, HHF2, YNL018C, PBI2, RCF2, NOP8, RIB4, RRP40, MDH2, IZH4, ATP19, IZH2, ETT1, TMC1, CYT1, RGS2, RIO1, LEO1, AIM41, SNU66, TYE7, CIR2, ALD4, GDH1, ATP15,
SUI3, CAR1, ATP4, HTC1, SKS1, ATP20, GLN1, TKL1, MEP3, SUE1, TPO3, TDA6, QCR2, AI4, FUN12, SWC3, ATP1, ATG8, COR1, ECM13, FUI1, PET9, YBL029C-A, ACH1, HHF1,
ATP3, DPI8, YLR157C-C, YLR154C-H, YDR524W-C, RDN5-1, RDN5-2, RDN5-4, RDN5-5, YHR054C-B

RNA-seq analysis - WT vs TF Deletion (indirect evidence; PMID 37643155). Strain MEP. Condition: YPD,48h: Cells were grown in YP + 2% glucose (YPD) at 30°C, 200 rpm and mother cells were harvested 48h after estradiol addition (added at 2h post-inoculation). Genes negatively regulated (115):
YBR284W, PAU24, VBA3, CHA1, YCL021W-A, PAU3, RPL41A, RPL41B, SNQ2, YDR215C, AKR1, CCC2, PDR15, PLM2, SAM2, FIT1, SIT1, URA3, TIR1, RNR1, SSA4, FTR1, ALR2, PAU5, AFT1,
YGL039W, YGR035C, PDC6, THI4, ARN2, PAU13, ARN1, VMR1, ANS1, ENO2, PHO12, RNR3, TIR3, PAU15, REE1, INO1, DAS1, ANB1, YJR149W, DAN1, YSR3, PAU18, MMP1, JLP1, XYL2,
ALT1, SUL2, TIS11, FRE1, CPR6, ECM22, HSP60, RPS28B, ACO1, CIS1, CTF3, PHO84, YML083C, HUG1, FET3, SNZ1, LAF1, GTO3, PAU19, TOS6, MET2, EOS1, IDH1, BIO5, DSE4,
ENB1, IMA2, FRE7, TIR4, TIR2, AUS1, TOM6, ATX2, IDH2, PDR5, MCT1, HES1, COT1, FRE3, FIT2, FIT3, FRE5, PAU21, PAU22, VIK1, ATG41, RPS9A, YPL080C, YPL068C, SMK1,
CTR1, YAR068W, PDR3, ARG3, NFT1, YKR104W, LYS20, MIN10, YIL082W-A, LSO1, YML045W, YOR343W-B, MNC1, YLR410W-B, YMR050C

Systematic name: YDR216W
Product: DNA-binding transcription factor ADR1
